hypericin
Canis lupus familiaris, Comparative Toxicogenomics Database, MeSH C004965

Interactions in context:
- hypericin inhibits the reaction [ABCB1 protein results in increased secretion of Ritonavir] (PMID 15266218)
